Gene regulatory network (GRN) related to 6-gingerol biosynthesis identified with the BWERF algorithm
Haplotype-resolved genome assembly and allele-specific gene expression in cultivated ginger. Shi-Ping Cheng, et al. Hortic Res. 2021;8:188. PMC8342452, F6

a Multilayer hierarchical GRN related to 6-gingerol biosynthesis identified with the BWERF algorithm. Gray and blue lines represent regulatory roles; blue lines represent regulatory roles also supported by TFBS predictions. Red nodes in the top and middle layers represent key TFs that hierarchically regulate enzyme-coding genes (red nodes in the bottom layer) of the 6-gingerol biosynthesis pathway. b Subnetwork of key transcription factors (TFs) and their regulatory pathway genes

Text mining of the figure suggests these Homo sapiens genes: GATA4
